# tripartite motif-containing protein 71
KEGG ortholog K12035
Symbol: TRIM71
EC: 2.3.2.27

[Pathways]
- Axon regeneration (map04361)
- MicroRNAs in cancer (map05206)

[Diseases]
- Congenital hydrocephalus (H01677)

[Functional classification]
- KEGG Orthology (KO) > Brite Hierarchies > Protein families: genetic information processing > Messenger RNA biogenesis
- KEGG Orthology (KO) > Brite Hierarchies > Protein families: genetic information processing > Ubiquitin system
- Enzymes > 2. Transferases > 2.3  Acyltransferases > 2.3.2  Aminoacyltransferases > 2.3.2.27  RING-type E3 ubiquitin transferase
- Messenger RNA biogenesis > Eukaryotic type > mRNA surveillance and transport factors > mRNA cycle factors > P-body specific factors
- Ubiquitin system > Ubiquitin ligases (E3) > Single Ring-finger type E3 > TRIM/RBCC proteins

[Genes in model organisms]
- Homo sapiens (human): TRIM71
- Mus musculus (house mouse): Trim71
- Drosophila melanogaster (fruit fly): wech
- Caenorhabditis elegans (nematode): lin-41
- Rattus norvegicus (rat): Trim71
- Danio rerio (zebrafish): trim71

[References]
- Del Rio-Albrechtsen T et al. Novel gain-of-function alleles demonstrate a role for the heterochronic gene lin-41 in C. elegans male tail tip morphogenesis. Dev Biol 297:74-86 (2006) doi:10.1016/j.ydbio.2006.04.472
- Kanamoto T et al. Cloning and regulation of the vertebrate homologue of lin-41 that functions as a heterochronic gene in Caenorhabditis elegans. Dev Dyn 235:1142-9 (2006) doi:10.1002/dvdy.20712
